Curated chemical-gene interactions, Comparative Toxicogenomics Database
Organism: Canis lupus familiaris

Effects on cell and tissue processes:
- the compound inhibits the reaction [Calcimycin results in increased histamine secretion mediated by immunoglobulin], in Skin, Mast Cells (PMID 9055977)

Compound: Ketotifen (MeSH D007665)
